MNXR185419: reaction in the MetaNetX namespace

Reaction: a [ThiI sulfur-carrier protein]-L-cysteine (MNXM12970) = an [L-cysteine desulfurase] (MNXM6308)
Mass and charge balanced.
Compounds:
- a [ThiI sulfur-carrier protein]-L-cysteine (MNXM12970; metacycM:Sulfur-Carrier-Proteins-ThiI), C3H5NOS*2, charge 0, SMILES [*]N[C@@H](CS)C([*])=O
- an [L-cysteine desulfurase] (MNXM6308; metacycM:L-Cysteine-Desulfurases), C3H5NOS*2, charge 0, SMILES [*]N[C@@H](CS)C([*])=O

The same reaction in each source database:
- ModelSEED rxn43884: Sulfur-Carrier-Proteins-ThiI = L-Cysteine-Desulfurases
